A drug

Properties:
Formula: C16H15FN2O4. CH4SO3
Exact mass: 414.0897
Mol weight: 414.41

Efficacy:
Antibacterial, Nucleic acid biosynthesis inhibitor

Targets:
DNA gyrase
topoisomerase IV

Interactions:
CYP inhibition: CYP1A2

Class:
Antibacterial
DG01550  Quinolone
DG01549  Fluoroquinolone
Metabolizing enzyme inhibitor
DG01634  CYP1A2 inhibitor

This drug is Pazufloxacin mesilate (JP18).
KEGG drug D05382
Also called: Pazufloxacin methanesulfonate; Pasil (TN)

Classification:
Anatomical Therapeutic Chemical (ATC) classification > J ANTIINFECTIVES FOR SYSTEMIC USE > J01 ANTIBACTERIALS FOR SYSTEMIC USE > J01M QUINOLONE ANTIBACTERIALS > J01MA Fluoroquinolones > J01MA18 Pazufloxacin
Therapeutic category of drugs in Japan > 6  Agents against pathologic organisms and parasites > 62  Chemotherapeutics > 624  Synthetic antibacterials > 6241  Pyridonecarboxylic acids
Drug groups > Antibacterial > DG01550  Quinolone > DG01549  Fluoroquinolone > DG00629  Pazufloxacin
Drug groups > Metabolizing enzyme inhibitor > DG01634  CYP1A2 inhibitor > DG00629  Pazufloxacin
Drug classes > Antibacterial > DG01549  Fluoroquinolone
Antimicrobials > Antibacterials > Nucleic acid synthesis inhibitor > Fluoroquinolone
Drugs listed in the Japanese Pharmacopoeia > Chemicals
New drug approvals in Japan [br08318.html] > Drugs with new active ingredients
New drug approvals in the USA, Europe and Japan [br08328.html] > Approval dates by FDA, EMA and PMDA
Drug metabolizing enzymes and transporters [br08309.html] > Drug metabolizing enzymes

Comment:
Therapeutic category: 6241
ATC code: J01MA18
Chemical structure group: DG00629
Product (DG00629): D05382<JP>

Cross-references:
CAS: 163680-77-1
PubChem: 47207058
LigandBox: D05382
